L-arginine degradation via ADI pathway in Streptococcus suis

Class: Amino-acid degradation

Member: Arginine regulator, gene argR, UniProt Q3C167
  Location: Cytoplasm
  Function: In the presence of arginine, coactivates the transcription of the arcABDC operon, with other regulatory proteins such as ArcR and CcpA.
